Pathway: malonyl-CoA biosynthesis
Organism: Nitrobacter hamburgensis (strain DSM 10229 / NCIMB 13809 / X14)

Class: Lipid metabolism

Sub-pathway: malonyl-CoA from acetyl-CoA
Step 1 of 1: Acetyl-coenzyme A carboxylase carboxyl transferase subunit alpha, gene accA (Nham_0487), UniProt Q1QQX0, EC 2.1.3.15
  N(6)-carboxybiotinyl-L-lysyl-[protein] + acetyl-CoA = N(6)-biotinyl-L-lysyl-[protein] + malonyl-CoA [RHEA:54728]
  Location: Cytoplasm
  Function: Component of the acetyl coenzyme A carboxylase (ACC) complex. First, biotin carboxylase catalyzes the carboxylation of biotin on its carrier protein (BCCP) and then the CO(2) group is transferred by the carboxyltransferase to acetyl-CoA to form malonyl-CoA.
  Evidence for the pathway: by sequence model
Step 1 of 1: Acetyl-coenzyme A carboxylase carboxyl transferase subunit beta, gene accD (Nham_0061), UniProt Q1QS35, EC 2.1.3.15
  N(6)-carboxybiotinyl-L-lysyl-[protein] + acetyl-CoA = N(6)-biotinyl-L-lysyl-[protein] + malonyl-CoA [RHEA:54728]
  Location: Cytoplasm
  Evidence for the pathway: by sequence model
